N-glycan degradation: steps and enzymes across species

Class: Glycan metabolism. Curated in 19 organisms.

Members:
- Beta-mannosidase A (EC 3.2.1.25), 11 proteins: Hydrolysis of terminal, non-reducing beta-D-mannose residues in beta-D-mannosides.
- Beta-mannosidase B (EC 3.2.1.25), 10 proteins: Hydrolysis of terminal, non-reducing beta-D-mannose residues in beta-D-mannosides.
- Beta-mannosidase (EC 3.2.1.25), 5 proteins: Hydrolysis of terminal, non-reducing beta-D-mannose residues in beta-D-mannosides.
- Mannosyl-oligosaccharide glucosidase (EC 3.2.1.106), 4 proteins: N(4)-(alpha-D-Glc-(1->2)-alpha-D-Glc-(1->3)-alpha-D-Glc-(1->3)-alpha-D-Man-(1->2)-alpha-D-Man-(1->2)-alpha-D-Man-(1->3)-[alpha-D-Man-(1->2)-alpha-D-Man-(1->3)-[alpha-D-Man-(1->2)-alpha-D-Man-(1->6)]-alpha-D-Man-(1->6)]-beta-D-Man-(1->4)-beta-D-GlcNAc-(1->4)-beta-D-GlcNAc)-L-asparaginyl-[protein] + H2O = N(4)-(alpha-D-Glc-(1->3)-alpha-D-Glc-(1->3)-alpha-D-Man-(1->2)-alpha-D-Man-(1->2)-alpha-D-Man-(1->3)-[alpha-D-Man-(1->2)-alpha-D-Man-(1->3)-[alpha-D-Man-(1->2)-alpha-D-Man-(1->6)]-alpha-D-Man-(1->6)]-beta-D-Man-(1->4)-beta-D-GlcNAc-(1->4)-beta-D-GlcNAc)-L-asparaginyl-[protein] + beta-D-glucose
- Di-N-acetylchitobiase (EC 3.2.1.-), 4 proteins: N,N'-diacetylchitobiose + H2O = 2 N-acetyl-D-glucosamine; alpha-di-N-acetylchitobiose + H2O = N-acetyl-beta-D-glucosamine + N-acetyl-alpha-D-glucosamine; alpha-tri-N-acetylchitotriose + H2O = beta-di-N-acetylchitobiose + N-acetyl-alpha-D-glucosamine; alpha-tetra-N-acetylchitotetraose + H2O = beta-tri-N-acetylchitotriose + N-acetyl-alpha-D-glucosamine; alpha-penta-N-acetylchitopentaose + H2O = beta-tetra-N-acetylchitotetraose + N-acetyl-alpha-D-glucosamine; alpha-hexa-N-acetylchitohexaose + H2O = beta-penta-N-acetylchitopentaose + N-acetyl-alpha-D-glucosamine; alpha-D-Man-(1->3)-[alpha-D-Man-(1->6)]-beta-D-Man-(1->4)-beta-D-GlcNAc-(1->4)-D-GlcNAc + H2O = alpha-D-Man-(1->3)-[alpha-D-Man-(1->6)]-beta-D-Man-(1->4)-D-GlcNAc + N-acetyl-D-glucosamine
- Mannosyl-oligosaccharide glucosidase GCS1 (EC 3.2.1.106), 1 protein: N(4)-(alpha-D-Glc-(1->2)-alpha-D-Glc-(1->3)-alpha-D-Glc-(1->3)-alpha-D-Man-(1->2)-alpha-D-Man-(1->2)-alpha-D-Man-(1->3)-[alpha-D-Man-(1->2)-alpha-D-Man-(1->3)-[alpha-D-Man-(1->2)-alpha-D-Man-(1->6)]-alpha-D-Man-(1->6)]-beta-D-Man-(1->4)-beta-D-GlcNAc-(1->4)-beta-D-GlcNAc)-L-asparaginyl-[protein] + H2O = N(4)-(alpha-D-Glc-(1->3)-alpha-D-Glc-(1->3)-alpha-D-Man-(1->2)-alpha-D-Man-(1->2)-alpha-D-Man-(1->3)-[alpha-D-Man-(1->2)-alpha-D-Man-(1->3)-[alpha-D-Man-(1->2)-alpha-D-Man-(1->6)]-alpha-D-Man-(1->6)]-beta-D-Man-(1->4)-beta-D-GlcNAc-(1->4)-beta-D-GlcNAc)-L-asparaginyl-[protein] + beta-D-glucose
- Alpha-glucosidase 2 (EC 3.2.1.-), 1 protein
